Organism: Escherichia coli (strain 55989 / EAEC)

Sub-pathway: 7,8-dihydroneopterin triphosphate from GTP
Step 1 of 1: GTP cyclohydrolase 1, gene folE (EC55989_2404), UniProt B7LAH4, EC 3.5.4.16
  GTP + H2O = 7,8-dihydroneopterin 3'-triphosphate + formate + H(+) [RHEA:17473]
  Evidence for the pathway: by sequence model

Pathway: 7,8-dihydroneopterin triphosphate biosynthesis (cofactor biosynthesis) in Escherichia coli (strain 55989 / EAEC).
